Pertussis Toxin
Biomphalaria glabrata, Comparative Toxicogenomics Database, MeSH D037342

Interactions in context:
- Pertussis Toxin inhibits the reaction [Phenylephrine results in increased expression of HSP70 mRNA] (PMID 11682614)
